# tofacitinib
Type: chemical
Organism: Homo sapiens
Identifier: CHEBI:71200

Targets:
- tofacitinib (chemical) down-regulates the activity of JAK3 by chemical inhibition. PMID 22037378